Caption: HSC70 and LAMP-2A recognize influenza PB2 via a QMRDV motif, leading to the degradation of PB2 through the CMA pathway. TRIM45 catalyzes the K48-linked polyubiquitination and proteasomal degradation of CAPN1, thereby abrogating CAPN1-mediated cleavage of LAMP-2A. TRIM45 associates with both PB2 and LAMP-2A, which enhances the interaction between LAMP-2A and PB2. In this way, TRIM45 destabilizes PB2 via the CMA pathway and restricts the replication of influenza virus
Paper: TRIM45 restricts influenza virus infection through modulating the chaperone-mediated autophagic degradation of viral PB2 protein. Yihan Wang, et al. PLoS Pathog. 2025 Oct;21(10). PMC12578348, F10
Pathway figure: Schematic model showing the role of TRIM45 in modulating the CMA pathway to destabilize PB2 and restrict influenza virus replication
